gemfibrozil
Type: synthetic organic, approved drug

Targets:
OATP1B1 [SLCO1B1] (inhibitor, inhibition, non-selective; human; PMID 17470528)
OATP1B3 [SLCO1B3] (inhibitor, inhibition, non-selective; human)
OATP2B1 [SLCO2B1] (inhibitor, inhibition, non-selective; human)
Peroxisome proliferator-activated receptor-α [PPARA] (agonist, selective; pEC50 4.2; human; PMID 21889235)